Regulon: SigY regulon
Species: Bacillus subtilis 168
Database: DBTBS 4.1
Description: RNA polymerase ECF(extracytoplasmic function)-type sigma factor
Regulator gene: RNA polymerase ECF (extracytoplasmic function)-type sigma factor (sigma-Y)
Positions: relative to the transcription start

Activated targets (7):
Operon sigY-yxlCDEFG
  - sigY, RNA polymerase ECF (extracytoplasmic function)-type sigma factor (sigma-Y): site AAAGATGAACGCTTTTGAATCCGGTGTCGTCTCATAAGGCA at -39:+2, Cao M, et al. (2003): RG AR PE; Cao M, et al. (2002): AR
  - yxlC, sigma-Y antisigma factor
  - yxlD, putative sigma-Y antisigma factor component
  - yxlE, negative regulator of sigma-Y activity
  - yxlF, putative ABC transporter component (ATP-binding protein)
  - yxlG, putative ABC-transporter (permease)
- ybgB, conserved protein of unknown function (B. subtilis-specific): site GAGACCGAACGAAATTCACCGTAGAACAGTCATATCATTCA at -37:+4, Cao M, et al. (2003): RG AR PE
